2-aminoindan
Homo sapiens, Comparative Toxicogenomics Database, MeSH C006545

Interactions in context:
- 2-aminoindan analog inhibits the reaction [Lysergic Acid Diethylamide binds to HTR2B protein] (PMID 29458138)
